Pathway: 3-deoxy-D-manno-octulosonate biosynthesis
Organism: Thiobacillus denitrificans (strain ATCC 25259 / T1)

Class: Carbohydrate biosynthesis

Sub-pathway: 3-deoxy-D-manno-octulosonate from D-ribulose 5-phosphate
Step 2 of 3: 2-dehydro-3-deoxyphosphooctonate aldolase, gene kdsA (Tbd_0620), UniProt Q3SL44, EC 2.5.1.55
  D-arabinose 5-phosphate + phosphoenolpyruvate + H2O = 3-deoxy-alpha-D-manno-2-octulosonate-8-phosphate + phosphate [RHEA:14053]
  Location: Cytoplasm
  Evidence for the pathway: by sequence model
